MNXR192870: reaction in the MetaNetX namespace

Reaction: malonyl-CoA + myristoyl-D-asparaginyl-L-alanyl-[ClbB polyketide synthase] + 3 H(+) + 2 NADPH = myristoyl-D-asparaginyl-butan-2-aminyl-acetyl-[ClbB polyketide synthase] + CO2 + 2 NADP(+) + CoA + H2O
Mass and charge balanced.
Compounds:
- malonyl-CoA (MNXM1106093; chebi:57384), C24H33N7O19P3S, charge -5, SMILES CC(C)(COP(=O)([O-])OP(=O)([O-])OC[C@H]1O[C@@H](N2C=NC3=C2N=CN=C3N)[C@H](O)[C@@H]1OP(=O)([O-])[O-])[C@@H](O)C(=O)NCCC(=O)NCCSC(=O)CC(=O)[O-]
- myristoyl-D-asparaginyl-L-alanyl-[ClbB polyketide synthase] (MNXM1134024; metacycM:C14-Asn-Ala-ClbB-PKS), C35H62N6O12PS*2, charge -1, SMILES [*]N[C@@H](COP(=O)([O-])OCC(C)(C)[C@@H](O)C(=O)NCCC(=O)NCCSC(=O)[C@H](C)NC(=O)[C@@H](CC(N)=O)NC(=O)CCCCCCCCCCCCC)C([*])=O
- H(+) (MNXM1; mnx:PROTON), H, charge 1, SMILES [H+]
- NADPH (MNXM738702; chebi:57783), C21H26N7O17P3, charge -4, SMILES NC(=O)C1=CN([C@@H]2O[C@H](COP(=O)([O-])OP(=O)([O-])OC[C@H]3O[C@@H](N4C=NC5=C4N=CN=C5N)[C@H](OP(=O)([O-])[O-])[C@@H]3O)[C@@H](O)[C@H]2O)C=CC1
- myristoyl-D-asparaginyl-butan-2-aminyl-acetyl-[ClbB polyketide synthase] (MNXM1134025; metacycM:C14-Asn-Butan-2-aminyl-Acet-ClbB-PKS), C37H66N6O12PS*2, charge -1, SMILES [*]N[C@@H](COP(=O)([O-])OCC(C)(C)[C@@H](O)C(=O)NCCC(=O)NCCSC(=O)CC[C@H](C)NC(=O)[C@@H](CC(N)=O)NC(=O)CCCCCCCCCCCCC)C([*])=O
- CO2 (MNXM13; chebi:16526), CO2, charge 0, SMILES O=C=O
- NADP(+) (MNXM5; chebi:58349), C21H25N7O17P3, charge -3, SMILES NC(=O)C1=CC=C[N+]([C@@H]2O[C@H](COP(=O)([O-])OP(=O)([O-])OC[C@H]3O[C@@H](N4C=NC5=C4N=CN=C5N)[C@H](OP(=O)([O-])[O-])[C@@H]3O)[C@@H](O)[C@H]2O)=C1
- CoA (MNXM727276; chebi:57287), C21H32N7O16P3S, charge -4, SMILES CC(C)(COP(=O)([O-])OP(=O)([O-])OC[C@H]1O[C@@H](N2C=NC3=C2N=CN=C3N)[C@H](O)[C@@H]1OP(=O)([O-])[O-])[C@@H](O)C(=O)NCCC(=O)NCCS
- H2O (WATER; mnx:WATER), H2O, charge 0, SMILES [H]O[H]

The same reaction in each source database:
- MetaCyc RXN-21108: malonyl-CoA + myristoyl-D-asparaginyl-L-alanyl-[ClbB polyketide synthase] + 2 NADPH + 3 H+ => myristoyl-D-asparaginyl-butan-2-aminyl-acetyl-[ClbB polyketide synthase] + coenzyme A + CO2 + H2O + 2 NADP+
